Left side:
- D-mannose [D-mannopyranose] (outside): CHEBI:4208; formula C6H12O6, charge 0; SMILES OC[C@H]1OC(O)[C@@H](O)[C@@H](O)[C@@H]1O
- n x Na(+) [sodium(1+)] (outside): CHEBI:29101; formula Na, charge 1; SMILES [Na+]
Right side:
- D-mannose [D-mannopyranose] (inside): CHEBI:4208; formula C6H12O6, charge 0; SMILES OC[C@H]1OC(O)[C@@H](O)[C@@H](O)[C@@H]1O
- n x Na(+) [sodium(1+)] (inside): CHEBI:29101; formula Na, charge 1; SMILES [Na+]
Reaction SMILES (left to right): OC[C@H]1OC(O)[C@@H](O)[C@@H](O)[C@@H]1O.[Na+].[Na+].[Na+].[Na+].[Na+]>>OC[C@H]1OC(O)[C@@H](O)[C@@H](O)[C@@H]1O.[Na+].[Na+].[Na+].[Na+].[Na+]
Status: approved, transport across a membrane, chemically balanced.

Enzymes curated in Swiss-Prot (2 proteins, 2 organisms):
- Homo sapiens (Human): SLC5A9, Sodium/glucose cotransporter 4 (Q2M3M2; experimental; PMID:15607332)
- Mus musculus (Mouse): Slc5a9, Sodium/glucose cotransporter 4 (Q8VDT1; by similarity)

Literature: PMID:15607332

These participants make up RHEA:75475: D-mannose(out) + n Na(+)(out) = D-mannose(in) + n Na(+)(in)
General form of 1 reaction(s):
- D-mannose(out) + Na(+)(out) = D-mannose(in) + Na(+)(in) (RHEA:72907)
